Candidate Homo sapiens genes, from OCR of the figure and alias matching: TF, VWF, ICAM1, VCAM1

Caption: Inflammatory regulation in the process of venous thrombosis formation. IL-1α is released at sites of vascular injury, acting as a signaling molecule to recruit neutrophils, macrophages, and platelets. Macrophages are among the primary cells that activate the NLRP3 inflammasome, which leads to the maturation and secretion of pro-IL-1β. IL-1β, as a key pro-inflammatory cytokine, further activates other immune cells, including neutrophils and endothelial cells. Macrophages can express TF, a critical initiator of the extrinsic coagulation pathway, which activates the downstream coagulation cascade, thus promoting clot formation. Once activated, neutrophils release NETs, which can trap pathogens and aggregate clotting factors, enhancing thrombus formation. Neutrophils are also capable of expressing the NLRP3 inflammasome and can release IL-1 via autocrine and paracrine mechanisms, thereby further amplifying the local inflammatory response. The adhesion molecules expressed by neutrophils, such as LFA-1 and Mac-1, bind to ICAM-1 and VCAM-1 on endothelial cells, facilitating neutrophil adhesion and migration to the site of inflammation. Activated platelets release a variety of granules containing pro-inflammatory and pro-coagulant factors, such as P-selectin, fibrinogen, and vWF. Platelets can also expose TF on their surface, further promoting the coagulation cascade. Additionally, platelets provide a phospholipid surface that enhances the activity of clotting factors. Endothelial cells, under inflammatory stimuli, can express the NLRP3 inflammasome and secrete IL-1β, thereby contributing to the local inflammatory response. This process induces endothelial dysfunction and increases endothelial permeability. During inflammation, endothelial cells upregulate various adhesion molecules to promote leukocyte and platelet adhesion and migration. Moreover, endothelial cells can enhance the expression of pro-coagulant factors such as TF and vWF during the inflammatory process. PAMPs, pathogen-associated molecular-patterns; DAMPs, damage-associated molecular-patterns; IL, interleukin; NETs, neutrophil extracellular traps; NLRP3, NACHT-, LRR- and pyrin domain-containing protein 3; TF, tissue factor; VWF, von Willebrand factor, LFA-1/Mac-1, Lymphocyte Function-associated Antigen 1/Macrophage-1 Antigen; ICAM-1/VCAM-1, Intercellular Adhesion Molecule 1/Vascular Cell Adhesion Molecule 1. Created using Figdraw
Paper: Bridging inflammation and venous thrombosis: the NLRP3 inflammasome connection. Jian Wu, et al. Front Cardiovasc Med. 2025;12(NA). PMC12162639, F2
Pathway figure: Inflammatory regulation in the process of venous thrombosis formation
